Relations of Homo sapiens NTS in Comparative Toxicogenomics Database, through Pathway Commons
Gene-to-gene relations here were derived automatically, often by joining two papers through a shared chemical. They need not mean that one gene acts on the other.

NTS changes the state of AKT1; CXCL8; EGFR; MAPK1; MAPK3.
NTS controls expression of CXCL8.
NTS controls production of inositol phosphate [PMID 18313772].
NTS has its expression controlled by NOG [PMID 27188386]; PPARA [PMID 19710929].
NTS is affected by 17beta-estradiol [PMID 20068009, 20823114, 21795739]; 17beta-hydroxy-5alpha-androstan-3-one [PMID 17094431]; 5-azacytidine [PMID 20823114]; Arsenic Trioxide [PMID 26705709]; CGP 52608 [PMID 28238834]; Copper [PMID 20971185]; Goe 6976 [PMID 18313772]; LY294002 [PMID 15177934]; Lasiocarpine [PMID 32234424]; O-methyleugenol [PMID 32234424]; Ro 31-8220 [PMID 18313772]; Sodium oleate [PMID 18303078]; U-73122 [PMID 15177934]; U0126 [PMID 15177934]; acrylamide [PMID 32763439]; aflatoxin B1 [PMID 19770486, 21641981]; batimastat [PMID 15247267]; benzo[a]pyrene [PMID 27901495, 32234424]; bis(2-ethylhexyl) phthalate [PMID 31163220]; bisphenol A [PMID 31601247]; bucladesine [PMID 20823114]; chelerythrine [PMID 18313772]; clothianidin [PMID 31626844]; cyclosporin A [PMID 20106945]; dehydroepiandrosterone [PMID 17094431].
NTS is affected by dexloxiglumide [PMID 18303078]; dioxygen [PMID 24236059]; dorsomorphin [PMID 27188386]; emamectin benzoate [PMID 23611293]; fragrance [PMID 24768652]; medroxyprogesterone acetate [PMID 20823114]; mercury dibromide [PMID 26272509, 27188386]; methylarsonous acid [PMID 22108045]; methylmercury chloride [PMID 28001369, 34089799]; okadaic acid [PMID 18313772]; orlistat [PMID 18303078]; phenylmercury acetate [PMID 27188386]; phorbol 13-acetate 12-myristate [PMID 18313772]; phosphoramidon [PMID 15177934]; pirinixic acid [PMID 19710929]; progesterone [PMID 21795739]; quercetin [PMID 18313772]; rottlerin [PMID 15177934, 18313772]; silicon dioxide [PMID 25895662]; sodium arsenite [PMID 29301061]; staurosporine [PMID 15177934, 18313772]; sucrose [PMID 18313772]; trichostatin A [PMID 24935251]; tyrphostin AG 1478 [PMID 15177934, 15247267]; valproic acid [PMID 19101580, 23179753, 24383497, 24935251, 26272509, 27188386 and 1 more].
NTS is affected by wortmannin [PMID 15177934].
NTS is in a complex with RORA.